Mitochondrial pathway: Small molecule transport
Species: Homo sapiens
Database: MitoCarta3.0 (Rath et al. 2021, PMID:33174596)
Parent terms: is a MitoCarta3.0 mitochondrial proteome
Child terms with annotated genes: SLC25A family (51); ABC transporters (8); Calcium uniporter (6); Sideroflexins (5)

Members (15):
- MPC1L (mitochondrial pyruvate carrier 1 like): (inner membrane)
- CCDC51 (coiled-coil domain containing 51): (inner membrane)
- VDAC1 (voltage dependent anion channel 1): (outer membrane)
- MPC2 (mitochondrial pyruvate carrier 2): (inner membrane)
- STARD7 (StAR related lipid transfer domain containing 7): (intermembrane space)
- MPC1 (mitochondrial pyruvate carrier 1): (inner membrane)
- VDAC3 (voltage dependent anion channel 3): (outer membrane)
- MPV17 (mitochondrial inner membrane protein MPV17): (inner membrane)
- MRS2 (magnesium transporter MRS2): (inner membrane)
- ROMO1 (reactive oxygen species modulator 1): (inner membrane)
- VDAC2 (voltage dependent anion channel 2): (outer membrane)
- MPV17L (MPV17 mitochondrial inner membrane protein like): (inner membrane)
- LETMD1 (LETM1 domain containing 1): (membrane)
- SLC30A9 (solute carrier family 30 member 9): (inner membrane)
- SLC8B1 (solute carrier family 8 member B1): (inner membrane)

Further genes annotated to more specific terms (70):
MTCH2 SLC25A13 SLC25A22 SLC25A32 SLC25A26 SLC25A30 SLC25A52 MTCH1 SLC25A19 SLC25A38 SLC25A40 SLC25A42 MICU1 SLC25A31 SLC25A53 SLC25A20 SLC25A46 SLC25A1 SLC25A35 ABCD1 MICU2 SLC25A44 SLC25A4 MCU SLC25A48
SFXN4 UCP1 ABCB6 SFXN2 ABCB8 SLC25A43 SLC25A41 SFXN1 UCP2 SLC25A39 SLC25A11 SLC25A36 SLC25A45 SLC25A33 SLC25A24 SLC25A47 SLC25A37 SLC25A6 SLC25A29 UCP3 SLC25A18 SLC25A51 SLC25A23 SLC25A5 SLC25A34
SLC25A28 SLC25A14 ABCD3 SLC25A21 ABCB10 MCUB ABCB7 SLC25A3 ABCA9 SFXN5 SLC25A12 SLC25A15 SFXN3 ABCD2 SLC25A25 MICU3 SLC25A16 SLC25A27 SLC25A10 SMDT1
